Automatic matches of the figure's words to Homo sapiens gene names (unchecked): MICE, DUSP4, CD28

Caption: Schematic of Treg cell aging and regulatory role of PD‐1 in advanced‐age pregnancies. Treg cells exhibit senescent phenotypes in advanced‐age pregnancies in humans and mice, which are characterized by increased levels of P16 and ROS, SASP, increased expression of PD‐1, and a naïve/memory Treg cell balance that is biased to memory Treg cells. The proportion of PD‐1+ Treg cells are positively correlated with Treg cells with an aging phenotype (CD28− and HLA‐DR+CD45RA‐Treg cells). The ability of aged Treg cells to suppress effector T cells is also decreased. PD‐1 positively regulates DUSP4 in aged Treg cells, which activates the p38 MAPK signaling pathway. The active transfer of young Treg cells or aged Treg cells pretreated with α‐PD‐1 mAbs effectively reduces the incidence of abnormal fetuses and improves the placental development in a reproductive‐aged mouse model. ROS: intracellular reactive oxygen species; SASP: senescence‐associated secretory phenotype; DUSP4: dual specificity phosphatase 4; MAPK: mitogen‐activated protein kinase. Figure 7 was generated using Biorender.com
Paper: PD‐1‐Enhanced Treg Cell Senescence in Advanced Maternal Age. Guang‐Shun Gong, et al. Adv Sci (Weinh). 2025 Feb;12(6). PMC11809324, F7
Pathway figure: Treg cell aging and regulatory role of PD‐1 in advanced‐age pregnancies
